Target: PRDM14
Organism: Homo sapiens
Identifier: Q9GZV8
Protein name: PR domain zinc finger protein 14

Regulation collected from pathway and interaction resources:
POU5F1+SOX17 complex induces transcription of PRDM14 [SIGNOR; PMID 31583686]
POU5F1+SOX2 complex induces transcription of PRDM14 [SIGNOR; PMID 31583686]
PRDM4 (PR domain zinc finger protein 4) induces transcription of PRDM14 [GOA; PMID 23918801]
Binding partners, no direction known: ATPAF2 [HINT, HuRI, IntAct; PMID 25910212, 21516116, 25416956, 32296183]; CBFA2T2 [HINT, HuRI, IntAct; PMID 27281218, 33961781, 20211142, 25416956, 32296183]; CDCA7L [HuRI, IntAct; PMID 25416956, 32296183]; PRKAB2 [HuRI, IntAct; PMID 24722188, 32296183]; RBM10 [HINT, HuRI, IntAct; PMID 26871637, 32296183]; RBM10 [HINT, HuRI, IntAct; PMID 26871637, 32296183]; RUNX1T1 [HINT, HuRI, IntAct; PMID 33961781, 32296183]; TEKT4 [HuRI, IntAct; PMID 25416956, 32296183]

Intercellular roles and location: intracellular